Molecular mechanism underlying LINC01133 regulated pancreatic cancer progression
Long non-coding RNA LINC01133 silencing exerts antioncogenic effect in pancreatic cancer through the methylation of DKK1 promoter and the activation of Wnt signaling pathway. Yuan-Chi Weng, et al. Cancer Biol Ther. 2019;20(3):368-380. PMC6370374, F6

Molecular mechanism underlying LINC01133 regulated pancreatic cancer progression. LINC01133 expression was enhanced in pancreatic cancer cells. It’s overexpression downregulated DKK1 by inducing the methylation of DKK1 promoter. The decrease in DKK1 expression activated the Wnt signaling pathway, thus promoting the proliferation, migration and invasion of pancreatic cancer cells.

Possible Homo sapiens genes, matched automatically to the figure's text: WNT1, GSK3B, CTNNB1, DKK1, EZH2
